Inorganic anion exchange by SLC26 transporters

Organism: Homo sapiens
Source: Reactome R-HSA-427601

The human SLC26 gene family consists of eleven members which encode multifunctional anion exchangers.These exchangers are capable of transporting a variety of anions such as sulphate, bicarbonate, oxalate, hydroxyl, formate, iodide and chloride. SLC26 members can be grouped according to functional similiarities and three groups can be classified this way. Group 1 are selective sulphate transporters and include SLC26A1 and 2. Group 2 are Cl-/HCO3- exchangers and include SLC26A3, 4 and 6. Group 3 function as ion channels and include SLC26A7 and 9.
PMID: 12759755, 18400693

Part of: SLC-mediated transport of inorganic anions

Steps (the source gives no order):

Reaction 1: SLC26A4 exports I- to follicular lumen
Reaction: I- [cytosol] + Cl- [extracellular region] -> Cl- [cytosol] + I- [extracellular region]
Enzyme or catalyst: SLC26A4 [plasma membrane], iodide transmembrane transporter activity
SLC26A4 (Pendrin, PDS) can mediate the efflux of iodide (I-) from the apical membranes of thyroid cells in exchange for a chloride (Cl-) ion, a function demonstrated in human HEK293 and monkey COS-7 cells (Yoshida et al., 2004; Dossena et al. 2006). SLC26A4 is highly expressed in the adult thyroid and its activity is necessary for production of thyroid hormone (Yoshida et al., 2004; Honda & Griffith, 2022). SLC26A4 is also expressed in the inner ear (Dossena et al. 2006; Honda & Griffith, 2022). Mutations in this gene are associated with Pendred syndrome, an autosomal-recessive disease which is one of the most common forms of syndromic deafness and associated goiter (Dossena et al. 2006; reviewed in Honda & Griffith, 2022).
Where:
  I- = iodide
PMID: 34345941, 15155570, 16914891, 24051746
Follows, from another pathway: Na+/I- cotransport (influx) by the Na+/I- symporter (in SLC-mediated transport of inorganic anions)

Reaction 2: Group 3 - Selective Cl- transport
Reaction: Cl- [extracellular region] -> Cl- [cytosol]
Enzyme or catalyst: SLC26 chloride transporters [plasma membrane], chloride channel activity
Group 3 members (SLC26A7 and 9) function as ion channels. SLC26A7 encodes an ion channel which is abundantly expressed in medullary collecting duct cells of the kidney, high endothelial venule enothelial cells (HEVEC) and gastric parietal cells (Vincourt JB et al, 2002; Lohi H et al, 2002). SLC26A9 encodes an ion channel which is predominantly expressed on the lumenal side of the bronchiolar and alveolar epithelium of lung (Lohi H et al, 2002). Both these ion channels appear to transport Cl- without cotransport of HCO3- (Kim KH et al, 2005; Dorwart MR et al, 2007).
Where:
  SLC26 chloride transporters = any of SLC26A7, SLC26A9
PMID: 11829495, 17673510, 15591059, 11834742

Reaction 3: SLC26A1,2 cotransport SO4(2-), anion from extracellular region to cytosol
Reaction: SLC26A1,2 cargo [cytosol] + SO4(2-) [extracellular region] -> SO4(2-) [cytosol] + SLC26A1,2 cargo [extracellular region]
Enzyme or catalyst: SLC26A1,2 [plasma membrane], sulfate transmembrane transporter activity
The SLC26A1 and 2 genes encode proteins that facilitate sulfate (SO4(2-)) uptake into cells. The mechanism by which these transporters work is unclear but may be enhanced by extracellular halides or acidic pH environments, cotransporting one of several possible anions like hydrogen carbonate, oxalate, chloride or nitrate (reviewed in Mount & Romer, 2004; Alper & Sharma 2013). SLC26A1 encodes the sulfate anion transporter 1 (SAT1) (Bissig et al., 1994; Regeer et al., 2003) and is most abundantly expressed in the liver and kidney, with lower levels expressed in many other parts of the body. SLC26A2 is ubiquitously expressed and encodes a sulfate transporter (Diastrophic dysplasia protein, DTD, DTDST) (Hastbacka et al. 1994). This transporter provides sulfate for sulfation of glycosaminoglycan chains in proteoglycans needed for cartilage development. Defects in SLC26A2 are implicated in the pathogenesis of several human chondrodysplasias (reviewed in Rossi & Superti-Furga, 2001).
Where:
  SLC26A1,2 cargo = any of Cl-, HCO3-, oxalate, thiosulfate
  HCO3- = hydrogencarbonate
  SO4(2-) = sulfate
  SLC26A1,2 = any of SLC26A1, SLC26A2
PMID: 12759755, 8300633, 11241838, 12713736, 23506885, 7923357
Follows, from another pathway: Na+-driven Cl-/HCO3- exchanger transport (in Bicarbonate transporters)
Leads on, in another pathway, to: Activation of inorganic sulfate forms APS (in Transport and metabolism of PAPS); Na+-driven Cl-/HCO3- exchanger transport (in Bicarbonate transporters)

Reaction 4: SLC26A11 transports SO4(2-) from extracellular region to cytosol
Reaction: SO4(2-) [extracellular region] -> SO4(2-) [cytosol]
Enzyme or catalyst: SLC26A11 [plasma membrane], sulfate transmembrane transporter activity
Lymphocytes migrate from the blood into most secondary lymphoid organs and chronically inflamed tissues through high endothelial venules (HEV). HEV endothelial cells (HEVECs) incorporate large amounts of sulfate into sialomucin-type counter-receptors for the lymphocyte-homing receptor L-selectin. Sulfate uptake into HEVECs is mediated by two functionally-distinct classes of sulfate transporters: Na+-coupled transporters and sulfate/anion exchangers. Sodium-independent sulfate anion transporter SLC26A11 is targeted to the cell membrane and displays Na+-independent sulfate transport activity. SLC26A11 is expressed in kidney, brain and placenta and at lower levels in other tissues (Vincourt et al. 2003).
PMID: 12626430

Reaction 5: SLC26A3,6 exchange Cl- for HCO3-
Reaction: HCO3- [cytosol] + Cl- [extracellular region] -> HCO3- [extracellular region] + Cl- [cytosol]
Enzyme or catalyst: SLC26A3,6 [plasma membrane], solute:inorganic anion antiporter activity
The proteins responsible for the exchange of chloride (Cl-) with bicarbonate (HCO3-) are members of the SLC4 (1-3) and SLC26 (3 and 6) transporter families. SLC4 members are discussed in the section "Bicarbonate transporters".
SLC26A3 (Chloride anion exchanger, Down-regulated in adenoma, DRA) is expressed in the mucosa of the colon and helps mediate electrolyte and fluid absorption (Schweinfest et al. 1993). Defects in SLC26A3 cause congenital chloride diarrhea 1 (DIAR1), a disease characterized by watery stools containing an excess of chloride (Hoeglund et al. 1996). SLC26A6 encodes a protein involved in transporting chloride, oxalate, sulfate and bicarbonate (Waldegger et al. 2001). It is ubiquitously expressed, the highest levels present in kidney and pancreas.
Where:
  SLC26A3,6 = any of SLC26A3, SLC26A6
PMID: 8896562, 7683425, 11247665, 11834742
Follows, from another pathway: Na+-driven Cl-/HCO3- exchanger transport (in Bicarbonate transporters)
Leads on, in another pathway, to: Na+-driven Cl-/HCO3- exchanger transport (in Bicarbonate transporters)

Members (8): SLC26A1, SLC26A11, SLC26A2, SLC26A3, SLC26A4, SLC26A6, SLC26A7, SLC26A9